Regulator: CHIR-124
Type: chemical
Organism: Homo sapiens
Identifier: CID:11502647

Targets:
CHIR-124 (chemical) down-regulates CHEK1 by chemical inhibition. Other
CHIR-124 (chemical) down-regulates FLT3 by chemical inhibition. Other